Lipid Peroxides
Oncorhynchus mykiss, Comparative Toxicogenomics Database, MeSH D008054

Effects on cell and tissue processes:
- [Carbamazepine results in increased lipid oxidation] which results in increased abundance of Lipid Peroxides, in Brain, Subcellular Fractions (PMID 20981855)
